Pharmacological agents to inhibit downstream signaling intermediated of GAq
Structure, Function, Pharmacology, and Therapeutic Potential of the G Protein, Gα/q,11. Danielle Kamato, et al. Front Cardiovasc Med. 2015;2:14. PMC4671355, Figure 2

Pharmacological agents to inhibit downstream signaling intermediated of Gαq. Once GPCR is activated by its agonist, Gαq signaling activates phospholipase C β (PLCβ), which leads to the hydrolysis of phosphatidylinositol 4,5-biphosphate (PIP2) and diacylglycerol (DAG). The former leads to initiate the release of 1,4,5-inositol tris phosphate (IP3) initiating calcium release, activating protein tyrosine kinase 2 (PYK2), which leads to proto-oncogene tyrosine protein kinase (Src) activating Ras guanine nucleotide exchange factor (Ras GEF), which leads to the activation of MAPK signaling. MAPK signaling pathway can also be downstream of DAG that activates protein kinase C (PKC), which leads to the activation of MAPK signaling. Gαq signaling can also go indirect of PLCβ by activating Rho GEF leading to the activation of the Rho/ROCK signaling pathway.
